A KEGG ortholog group

This ortholog is zinc finger MYND domain-containing protein 15.
KEGG ortholog K24081
Symbol: ZMYND15

Genes in model organisms
Homo sapiens (human): ZMYND15
Mus musculus (house mouse): Zmynd15
Arabidopsis thaliana (thale cress): AT1G70150
Rattus norvegicus (rat): Zmynd15
Oryza sativa japonica (Japanese rice): 4343232
